Members of one enzyme class:

- Transferred entry: 3.4.11.1 (leucyl aminopeptidase)
- Transferred entry: 3.4.11.2 (membrane alanyl aminopeptidase)
- Transferred entry: 3.4.11.4 (tripeptide aminopeptidase)
- Transferred entry: 3.4.11.5 (prolyl aminopeptidase)

These make up enzyme class EC 3.4.1.-: Hydrolases > Acting on peptide bonds (peptidases) > alpha-Amino-acyl-peptide hydrolases.
